# FnrN/FixK/AadR regulon

Organism: Mesorhizobium loti MAFF303099
Source: RegPrecise 3
Regulator type: Transcription factor
Regulation mode: repressor (activator)
Size: 18 genes in 6 operons
Method: comparative genomics reconstruction; positions are relative to the first gene's start codon

Regulated operons:
- fnrN. Site: GCCCTGATTTCGGTCAGCCT at -102 (score 3.8). Genes: fnrN (mlr6409): Nitrogen fixation and oxygen response transcriptional regulator FnrN, Crp family.
- ccmI-ccmE-ccmF-ccmH. Site: CGGTTGATGTCGATCAAGGA at -98 (score 5.2). Genes: ccmI (mlr7688): Cytochrome c heme lyase subunit CcmI; ccmE (mlr7689): Cytochrome c-type biogenesis protein CcmE, heme chaperone; ccmF (mlr7690): Cytochrome c heme lyase subunit CcmF; ccmH (mlr7691): Cytochrome c heme lyase subunit CcmH.
- fnrN. Site: GCCTTGATTTCGGTCAAAGC at -103 (score 5.1). Genes: fnrN (mll6632): Nitrogen fixation and oxygen response transcriptional regulator FnrN, Crp family.
- ccoG-ccoH-ccoI-ccoS. Site: CGATTGACCTGCAGCAAGGC at -145 (score 4.8). Genes: ccoG (mlr6415): Type cbb3 cytochrome oxidase biogenesis protein CcoG, involved in Cu oxidation; ccoH (mlr6416): Type cbb3 cytochrome oxidase biogenesis protein CcoH; ccoI (mlr6417): Type cbb3 cytochrome oxidase biogenesis protein CcoI; Copper-translocating P-type ATPase (EC 3.6.3.4); ccoS (msr6418): Type cbb3 cytochrome oxidase biogenesis protein CcoS, involved in heme b insertion.
- ccoG-ccoH-ccoI-ccoS. Site: GGATTGACCTGCATCAACGC at -129 (score 5.1). Genes: ccoG (mll6626): Type cbb3 cytochrome oxidase biogenesis protein CcoG, involved in Cu oxidation; ccoH (mll6625): Type cbb3 cytochrome oxidase biogenesis protein CcoH; ccoI (mll6624): Type cbb3 cytochrome oxidase biogenesis protein CcoI; Copper-translocating P-type ATPase (EC 3.6.3.4); ccoS (msl6623): Type cbb3 cytochrome oxidase biogenesis protein CcoS, involved in heme b insertion.
- ccoN-ccoO-ccoQ-ccoP. Site: GCTTTGACCTGGATCAAGGC at -96 (score 5.5). Genes: ccoN (mll6630): Cytochrome c oxidase subunit CcoN (EC 1.9.3.1); ccoO (mll6629): Cytochrome c oxidase subunit CcoO (EC 1.9.3.1); ccoQ (msl6627): Cytochrome c oxidase subunit CcoQ (EC 1.9.3.1); ccoP (mll6628): Cytochrome c oxidase subunit CcoP (EC 1.9.3.1).

Biological process: Oxidative stress response; Nitrogen fixation
Effector: Oxygen
Regulator family: CRP
Regulator locus tag: mll6578, mlr6409, mll6632
Regulog: FnrN/FixK/AadR - Rhizobiales
